ODE bounds submodel (SBML model, repository matthiaskoenig/sbmlutils)

Diauxic Growth Model
Description
Dynamic Flux Balance Analysis of Diauxic Growth in Escherichia coli
The key variables in the mathematical model of the metabolic network are the glucose concentration (Glcxt), the acetate concentration (Ac), the biomass concentration (X), and the oxygen concentration (O2) in the gas phase.
This file has been produced by Matthias Koenig.
Copyright © 2017 Matthias Koenig
Redistribution and use of any part of this model, with or without modification, are permitted provided that the following conditions are met:
Redistributions of this SBML file must retain the above copyright notice, this list of conditions and the following disclaimer.
Redistributions in a different form must reproduce the above copyright notice, this list of conditions and the following disclaimer in the documentation and/or other materials provided with the distribution.

Compartments: bioreactor (size 1)

Species
- glucose: symbol Glcxt; initial 10.8
- acetate: symbol Ac; initial 0.4
- oxygen: symbol O2; initial 0.21
- biomass: symbol X; initial 0.001

Rules and equations
- ub_EX_Glcxt = Vmax_EX_Glcxt * Glcxt / (Km_EX_Glcxt + Glcxt)
- ub_EX_O2 = Vmax_EX_O2
- lb_EX_Ac = max(lb_default, (-Ac) * bioreactor / dt)
- lb_EX_Glcxt = max(lb_default, (-Glcxt) * bioreactor / dt)
- lb_EX_O2 = max(lb_default, (-O2) * bioreactor / dt)
- lb_EX_X = max(lb_default, (-X) * bioreactor / dt)

Functions
- max(x, y) = {x if x > y; otherwise y}
- min(x, y) = {x if x < y; otherwise y}

Parameters
dt (fba timestep) = 0.1 3600*second; zero (zero bound) = 0 10^-3 mole 3600*second^-1; lb_default (default lower bound) = -1000 10^-3 mole 3600*second^-1; ub_default (default upper bound) = 1000 10^-3 mole 3600*second^-1; ub_EX_Ac = 1000 10^-3 mole 3600*second^-1; ub_EX_X = 1000 10^-3 mole 3600*second^-1; Vmax_EX_O2 = 15 10^-3 mole 3600*second^-1; Vmax_EX_Glcxt = 10 10^-3 mole 3600*second^-1; Km_EX_Glcxt (Km_vGlcxt) = 0.015 10^-3 mole litre^-1